Equation: [DsrC protein]-dithiol + 2 a quinone + hydrogen sulfide + H(+) = [DsrC protein]-trisulfide + 2 a quinol
Participants:
- [DsrC protein]-dithiol: GENERIC:11723; reactive part L-cysteine residue (CHEBI:29950, position C1); reactive part L-cysteine residue (CHEBI:29950, position C2)
- hydrogen sulfide [hydrosulfide]: CHEBI:29919; formula HS, charge -1; SMILES [SH-]
- H(+) [hydron]: CHEBI:15378; formula H, charge 1; SMILES [H+]
- 2 x a quinone [1,4-benzoquinones]: CHEBI:132124; formula C6O2R4, charge 0; SMILES [1*]C1=C([2*])C(=O)C([3*])=C([4*])C1=O
- [DsrC protein]-trisulfide: GENERIC:19152; reactive part di-L-cysteinyl-trisulfide residue (CHEBI:229579)
- 2 x a quinol [hydroquinones]: CHEBI:24646; formula C6H2O2R4, charge 0; SMILES [1*]c1c([2*])c(O)c([3*])c([4*])c1O
Reaction SMILES (left to right): *N[C@@H](CS)C(*)=O.*N[C@@H](CS)C(*)=O.[1*]C1=C([2*])C(=O)C([3*])=C([4*])C1=O.[1*]C1=C([2*])C(=O)C([3*])=C([4*])C1=O.[H][S-].[H+]>>*NC(CSSSCC(N*)C(*)=O)C(*)=O.[1*]C1=C(O)C([4*])=C([3*])C(O)=C1[2*].[1*]C1=C(O)C([4*])=C([3*])C(O)=C1[2*]
Status: approved, chemically balanced.

Literature: PMID:26680199

Enzyme classification: EC 1.8.5.10, [DsrC]-trisulfide reductase
Cross-references: MetaCyc RXN-17804; KEGG R13227
Rhea entry RHEA:78839.
